RHEA:68064: a 14alpha-hydroxymethyl steroid + reduced [NADPH--hemoprotein reductase] + O2 = a 14alpha-formyl steroid + oxidized [NADPH--hemoprotein reductase] + 2 H2O + H(+)

Participants:
- a 14alpha-hydroxymethyl steroid [14α-hydroxymethyl steroid]: CHEBI:176901; formula C20H33OR, charge 0; SMILES *C1CC[C@@]2(CO)C3CCC4CCCCC4(C)C3CCC12C
- reduced [NADPH--hemoprotein reductase]: GENERIC:11964; reactive part FMNH2 (CHEBI:57618)
- O2 [dioxygen]: CHEBI:15379; formula O2, charge 0; SMILES O=O
- a 14alpha-formyl steroid [14α-formyl steroid]: CHEBI:176902; formula C20H31OR, charge 0; SMILES *C1CC[C@@]2(C=O)C3CCC4CCCCC4(C)C3CCC12C
- oxidized [NADPH--hemoprotein reductase]: GENERIC:11965; reactive part FMN (CHEBI:58210)
- H(+) [hydron]: CHEBI:15378; formula H, charge 1; SMILES [H+]
- 2 x H2O [water]: CHEBI:15377; formula H2O, charge 0; SMILES O
Reaction SMILES (left to right): *C1CC[C@@]2(CO)C3CCC4CCCCC4(C)C3CCC12C.CC1=C(C)C=C2C(=C1)NC1=C(NC(=O)NC1=O)N2C[C@H](O)[C@H](O)[C@H](O)COP(=O)([O-])[O-].O=O>>*C1CC[C@@]2(C=O)C3CCC4CCCCC4(C)C3CCC12C.CC1=C(C)C=C2C(=C1)/N=C1/C(=O)[N-]C(=O)N=C1N2C[C@H](O)[C@H](O)[C@H](O)COP(=O)([O-])[O-].[H]O[H].[H]O[H].[H+]
Status: approved, chemically balanced.
Cross-references: MetaCyc RXN-19829; KEGG R12120
Comment: RHEA:68064 part of RHEA:54028
General form of 3 reaction(s):
- 32-hydroxy-24,25-dihydrolanosterol + reduced [NADPH--hemoprotein reductase] + O2 = 32-oxo-24,25-dihydrolanosterol + oxidized [NADPH--hemoprotein reductase] + 2 H2O + H(+) (RHEA:75087)
- 32-hydroxylanosterol + reduced [NADPH--hemoprotein reductase] + O2 = 32-oxolanosterol + oxidized [NADPH--hemoprotein reductase] + 2 H2O + H(+) (RHEA:75107)
- 32-hydroxyeburicol + reduced [NADPH--hemoprotein reductase] + O2 = 32-oxoeburicol + oxidized [NADPH--hemoprotein reductase] + 2 H2O + H(+) (RHEA:75431)

Enzymes curated in Swiss-Prot (30 proteins, 26 organisms):
- Rattus norvegicus (Rat): Cyp51a1, Lanosterol 14-alpha demethylase (Q64654; physiological direction left-to-right; experimental; PMID:3782148)
- Saccharomyces cerevisiae (strain ATCC 204508 / S288c) (Baker's yeast): ERG11, Lanosterol 14-alpha demethylase CYP51 (P10614; physiological direction left-to-right; experimental; PMID:3543000)
- Aspergillus flavus (strain ATCC 200026 / FGSC A1120 / IAM 13836 / NRRL 3357 / JCM 12722 / SRRC 167): cyp51A, Sterol 14-alpha demethylase (B8N2C8; physiological direction left-to-right; by similarity); cyp51B, Sterol 14-alpha demethylase (B8NFL5; physiological direction left-to-right; by similarity); cyp51c, Sterol 14-alpha demethylase (B8NUK6; physiological direction left-to-right; by similarity)
- Aspergillus fumigatus (strain ATCC MYA-4609 / CBS 101355 / FGSC A1100 / Af293) (Neosartorya fumigata): cyp51B, Sterol 14-alpha demethylase cyp51B (E9QY26; physiological direction left-to-right; curator inference; PMID:26269599); cyp51A, Sterol 14-alpha demethylase cyp51A (Q4WNT5; physiological direction left-to-right; by similarity)
- Aspergillus nomiae NRRL (strain ATCC 15546 / NRRL 13137 / CBS 260.88 / M93): rstn2, Sterol 14-alpha demethylase rstn2 (A0A0L1JEW4; physiological direction left-to-right; by similarity)
- Aspergillus sclerotiorum: resB, Sterol 14-alpha demethylase resB (P0DXU9; physiological direction left-to-right; by similarity)
- Bos taurus (Bovine): CYP51A1, Lanosterol 14-alpha demethylase (Q4PJW3; physiological direction left-to-right; by similarity)
- Candida albicans (strain SC5314 / ATCC MYA-2876) (Yeast): ERG11, Lanosterol 14-alpha demethylase (P10613; physiological direction left-to-right; by similarity)
- Candida glabrata (strain ATCC 2001 / BCRC 20586 / JCM 3761 / NBRC 0622 / NRRL Y-65 / CBS 138) (Yeast) (Nakaseomyces glabratus): ERG11, Lanosterol 14-alpha demethylase (P50859; physiological direction left-to-right; by similarity)
- Candida tropicalis (Yeast): ERG11, Lanosterol 14-alpha demethylase (P14263; physiological direction left-to-right; by similarity)
- Cunninghamella elegans: CYP51, Lanosterol 14-alpha demethylase (Q9UVC3; physiological direction left-to-right; by similarity)
- Danio rerio (Zebrafish) (Brachydanio rerio): cyp51, Lanosterol 14-alpha demethylase (Q1JPY5; physiological direction left-to-right; curator inference; PMID:24361620)
- Dictyostelium discoideum (Social amoeba): cyp51, Probable lanosterol 14-alpha demethylase (Q1ZXH9; physiological direction left-to-right; by similarity)
- Eremothecium gossypii (strain ATCC 10895 / CBS 109.51 / FGSC 9923 / NRRL Y-1056) (Yeast) (Ashbya gossypii): ERG11, Lanosterol 14-alpha demethylase (Q759W0; physiological direction left-to-right; by similarity)
- Erysiphe necator (Grape powdery mildew) (Uncinula necator): CYP51, Eburicol 14-alpha-demethylase (O14442; physiological direction left-to-right; by similarity)
- Gibberella zeae (strain ATCC MYA-4620 / CBS 123657 / FGSC 9075 / NRRL 31084 / PH-1) (Wheat head blight fungus) (Fusarium graminearum): CYP51B, Sterol 14-alpha demethylase CYP51A (I1RBR4; physiological direction left-to-right; by similarity); CYP51A, Sterol 14-alpha demethylase CYP51A (I1RJR2; physiological direction left-to-right; by similarity)
- Homo sapiens (Human): CYP51A1, Lanosterol 14-alpha demethylase (Q16850; physiological direction left-to-right; by similarity)
- Macaca fascicularis (Crab-eating macaque) (Cynomolgus monkey): CYP51A1, Lanosterol 14-alpha demethylase (Q4R8S6; physiological direction left-to-right; by similarity)
- Mus musculus (Mouse): Cyp51a1, Lanosterol 14-alpha demethylase (Q8K0C4; physiological direction left-to-right; by similarity)
- Mycosarcoma maydis (Corn smut fungus) (Ustilago maydis): ERG11, Lanosterol 14-alpha demethylase (P49602; physiological direction left-to-right; by similarity)
- Penicillium italicum (Blue mold): CYP51, Eburicol 14-alpha-demethylase (Q12664; physiological direction left-to-right; by similarity)
- Pichia kudriavzevii (Yeast) (Issatchenkia orientalis): CYP51, Lanosterol 14-alpha demethylase (Q02315; physiological direction left-to-right; by similarity)
- Pongo abelii (Sumatran orangutan) (Pongo pygmaeus abelii): CYP51A1, Lanosterol 14-alpha demethylase (Q5RE72; physiological direction left-to-right; by similarity)
- Pyrenophora dematioidea (Helminthosporium dematioideum): ORF1, Sterol 14-alpha demethylase (P0DXV0; physiological direction left-to-right; by similarity)
- Schizosaccharomyces pombe (strain 972 / ATCC 24843) (Fission yeast): erg11, Lanosterol 14-alpha demethylase erg11 (Q09736; physiological direction left-to-right; by similarity)
- Sus scrofa (Pig): CYP51A1, Lanosterol 14-alpha demethylase (O46420; physiological direction left-to-right; by similarity)

Literature: PMID:16321980
